Type: complex
Organism: Homo sapiens

Curated causal relations that act on it:
- DLG2 (MAGUK scaffold protein DLG2) is a component of [this complex].
  Evidence (PMID 23397623; Homo sapiens): The Scribble polarity complex or module is one of the three polarity modules that regulate cell polarity in multiple epithelia including blood-tissue barriers. This protein complex is composed of Scribble, Lethal giant larvae (Lgl) and Discs large (Dlg), which are well conserved across species from fruitflies and worms to mammals.
- LLGL2 (LLGL scribble cell polarity complex component 2) is a component of [this complex].
  Evidence (PMID 23397623; Homo sapiens): The Scribble polarity complex or module is one of the three polarity modules that regulate cell polarity in multiple epithelia including blood-tissue barriers. This protein complex is composed of Scribble, Lethal giant larvae (Lgl) and Discs large (Dlg), which are well conserved across species from fruitflies and worms to mammals.
- SCRIB (Protein scribble homolog) is a component of [this complex].
  Evidence (PMID 23397623; Homo sapiens): The Scribble polarity complex or module is one of the three polarity modules that regulate cell polarity in multiple epithelia including blood-tissue barriers. This protein complex is composed of Scribble, Lethal giant larvae (Lgl) and Discs large (Dlg), which are well conserved across species from fruitflies and worms to mammals.

Regulated entity: Scribble_complex_DLG2-LLGL2_variant
Identifier: SIGNOR-C503
Members: SCRIB, DLG2, LLGL2